# Demeclocycline (USP)
KEGG drug D03680
Also called: Demethylchlortetracycline (JAN)

[Properties]
  Formula: C21H21ClN2O8
  Exact mass: 464.0986
  Mol weight: 464.85
  Source: Streptomyces aureofaciens

[Efficacy]
  Antibacterial, Protein biosynthesis inhibitor

[Targets]
  30S ribosomal subunit

[Pathways of the targets]
  Ribosome (ko03010)

[Class]
  Antibacterial
  DG01197  Tetracycline antibiotic

[Classification]
  Anatomical Therapeutic Chemical (ATC) classification > D DERMATOLOGICALS > D06 ANTIBIOTICS AND CHEMOTHERAPEUTICS FOR DERMATOLOGICAL USE > D06A ANTIBIOTICS FOR TOPICAL USE > D06AA Tetracycline and derivatives > D06AA01 Demeclocycline
  Anatomical Therapeutic Chemical (ATC) classification > J ANTIINFECTIVES FOR SYSTEMIC USE > J01 ANTIBACTERIALS FOR SYSTEMIC USE > J01A TETRACYCLINES > J01AA Tetracyclines > J01AA01 Demeclocycline
  Risk category of Japanese OTC drugs > Second-class OTC drugs > Inorganic and organic chemicals > Demethylchlortetracycline
  Drug groups > Antibacterial > DG01197  Tetracycline antibiotic > DG00396  Demeclocycline
  Antimicrobials > Antibacterials > Protein biosynthesis inhibitor > Tetracycline

[Comment]
  ATC code: D06AA01 J01AA01
  Chemical structure group: DG00396
  Product (DG00396): D00290<JP/US>

[Cross-references]
  CAS: 127-33-3
  PubChem: 17397776
  LigandBox: D03680
  NIKKAJI: J3.262J
